Pathway figure: Comparative analysis of ethylene and the ABA signaling transduction pathway phosphoproteins from different development stages
Paper: Comprehensive Phosphoproteomic Analysis of Pepper Fruit Development Provides Insight into Plant Signaling Transduction. Zhoubin Liu, et al. Int J Mol Sci. 2020 Mar;21(6):1962. PMC7139842, F7
Possible Homo sapiens genes, matched automatically to the figure's text: EBF1, EBF2, CALCR, SLC31A1, CCDC174, SFRP4, ZFP36L2, ZFP36L1, ETF1, TFAP2C, SGSM3

Caption: Comparative analysis of ethylene and the ABA signaling transduction pathway phosphoproteins from different development stages. IMG, immature green; MG, mature green; Br, breaker; MR, mature red. ETR, ethylene resistant; CTR1, constitutive triple response 1; SIMKK, mitogen-activated protein kinase kinase 4/5; MPK6, mitogen-activated protein kinase 6; EIN2, ethylene insensitive 2; EIN3, ethylene insensitive 3; EBF1/2, EIN3-binding F-box 1/2; ERF1/2, ethylene-responsive factors 1/2; PP2C, protein phosphatase 2C; SnRK2, SNF1-related protein kinase 2; ABF, ABA responsive element binding factor.
